taxol biosynthesis

Organisms with evidence: Taxus brevifolia, Taxus chinensis, Taxus cuspidata, Taxus x media, Taxus canadensis
Source: MetaCyc
The source copy stores no step order; order and directions below are inferred from shared metabolites.

Reaction steps:
1. geranylgeranyl diphosphate => diphosphate + taxa-4,11-diene (EC 4.2.3.17; 4.2.3.17-RXN)
   enzyme: taxadiene synthase [Taxus brevifolia], encoded by TDC1 (Q41594)
   enzyme: taxadiene synthase [Taxus wallichiana], encoded by TDC1 (KI387_028840)
2. taxa-4,11-diene + oxygen + a reduced [NADPH-hemoprotein reductase] => taxa-4(20),11-dien-5α-ol + H2O + an oxidized [NADPH-hemoprotein reductase] (EC 1.14.14.176; 1.14.99.37-RXN)
   enzyme: taxadiene 5α-hydroxylase [Taxus cuspidata], encoded by CYP725A4 (Q6WG30)
3. taxa-4(20),11-dien-5α-ol + acetyl-CoA <=> taxa-4(20),11-dien-5-α-yl acetate + coenzyme A (EC 2.3.1.162; 2.3.1.162-RXN)
   enzyme: taxadienol acetyl transferase [Taxus wallichiana], encoded by TAT (Q8S9G6)
   enzyme: taxadien-5-α-ol O-acetyltransferase, gene not recorded
   enzyme: taxadien-5-alpha-ol O-acetyltransferase [Taxus cuspidata], encoded by TAT (Q9M6F0)
4. taxa-4(20),11-dien-5-α-yl acetate + oxygen + a reduced [NADPH-hemoprotein reductase] => 10β-hydroxytaxa-4(20),11-dien-5α-yl acetate + H2O + an oxidized [NADPH-hemoprotein reductase] (EC 1.14.14.105; 1.14.13.76-RXN)
   enzyme: taxane 10β-hydroxylase [Taxus cuspidata], encoded by CYP725A1 (Q9AXM6)
5. 10β-hydroxytaxa-4(20),11-dien-5α-yl acetate => 10-deacetyl-2-debenzoylbaccatin III (RXN-8865)
   no enzyme is linked to this step in the database
6. 10-deacetyl-2-debenzoylbaccatin III + benzoyl-CoA => 10-deacetylbaccatin III + coenzyme A (EC 2.3.1.166; 2.3.1.166-RXN)
   enzyme: taxane 2α-O-benzoyltransferase [Taxus cuspidata], encoded by TBT (Q9FPW3)
7. 10-deacetylbaccatin III + acetyl-CoA => baccatin III + coenzyme A (EC 2.3.1.167; 2.3.1.167-RXN)
   enzyme: 10-deacetylbaccatin III-10-O-acetyl transferase [Taxus x media], encoded by TmDBAT (Q6SQJ5)
   enzyme: 10-deacetylbaccatin III-10-O-acetyl transferase [Taxus cuspidata], encoded by DBAT (Q9M6E2)
8. L-phenylalanine => (3R)-β-phenylalanine (EC 5.4.3.10; RXN-13484)
   enzyme: phenylalanine aminomutase, gene not recorded (protein Phenylalanine aminomutase)
   enzyme: phenylalanine aminomutase [Taxus canadensis], encoded by pam (Q6GZ04)
   enzyme: phenylalanine aminomutase [Taxus wallichiana], encoded by pam
9. (3R)-β-phenylalanine + ATP + coenzyme A => (3R)-3-amino-3-phenylpropanoyl-CoA + AMP + diphosphate (EC 6.2.1.-; RXN-13485)
   enzyme: phenylalanine CoA ligase, gene not recorded
10. baccatin III + (3R)-3-amino-3-phenylpropanoyl-CoA => N-debenzoyl-(3'-RS)-2'-deoxytaxol + coenzyme A (EC 2.3.1.-; RXN-8857)
   enzyme: phenylpropanoyltransferase [Taxus cuspidata], encoded by BAPT (Q8H2B5)
   follows step 7
11. N-debenzoyl-(3'-RS)-2'-deoxytaxol + a reduced [NADPH-hemoprotein reductase] + oxygen => N-debenzoyl-(3'-RS)-taxol + an oxidized [NADPH-hemoprotein reductase] + H2O (EC 1.14.14.-; RXN-11851)
   enzyme: β-phenylalanoyl baccatin III-2'-hydroxylase, gene not recorded; activated by clotrimazol; inhibited by carbon monoxide, miconazole
12. N-debenzoyl-(3'-RS)-taxol + benzoyl-CoA => H+ + taxol + coenzyme A (EC 2.3.1.-; RXN-8859)
   enzyme: 3'-N-debenzoyl-2'-deoxytaxol N-benzoyltransferase [Taxus canadensis], encoded by TAX10 (Q8LL69)
13. 10β-hydroxytaxa-4(20),11-dien-5α-yl acetate + a reduced [NADPH-hemoprotein reductase] + oxygen => 10β,14β-dihydroxytaxa-4(20),11-dien-5α-yl acetate + an oxidized [NADPH-hemoprotein reductase] + H2O (EC 1.14.13.146; RXN-8855)
   enzyme: taxane 14β-hydroxylase [Taxus cuspidata], encoded by taxane 14β-hydroxylase (Q84KI1)
   follows step 4
14. taxa-4(20),11-dien-5α-ol + oxygen + a reduced [NADPH-hemoprotein reductase] => taxa-4(20),11-dien-5α,13α-diol + H2O + an oxidized [NADPH-hemoprotein reductase] (EC 1.14.14.106; 1.14.13.77-RXN)
   enzyme: taxane 13α-hydroxylase [Taxus cuspidata], encoded by CYP725A2 (Q8W4T9)
   follows step 2
15. taxa-4(20),11-dien-5α,13α-diol => taxol (RXN-8861)
   no enzyme is linked to this step in the database

Genes (12): TDC1, CYP725A4, TAT, CYP725A1, TBT, TmDBAT, DBAT, pam, BAPT, TAX10, taxane 14β-hydroxylase, CYP725A2

Identifier: PWY-5660
Synonyms: paclitaxel biosynthesis
Pathway class: Diterpenoid Biosynthesis
Expected taxonomic range: Fungi; Coniferales
Expected taxonomic range: Pinidae
